Organism: Prochlorococcus marinus (strain MIT 9312)

Member: Elongation factor P, gene efp (PMT9312_0026), UniProt Q31DF8
  Location: Cytoplasm
  Function: Involved in peptide bond synthesis. Stimulates efficient translation and peptide-bond synthesis on native or reconstituted 70S ribosomes in vitro. Probably functions indirectly by altering the affinity of the ribosome for aminoacyl-tRNA, thus increasing their reactivity as acceptors for peptidyl transferase.
  Evidence for the pathway: by sequence model

Pathway: polypeptide chain elongation (protein biosynthesis) in Prochlorococcus marinus (strain MIT 9312).
